MNXR153271: (E)-4-(trimethylammonio)but-2-enoyl-CoA:L-carnitine CoA-transferase

Reaction: (R)-carnitine (MNXM1105737) + crotonobetainyl-CoA (MNXM732837) = (R)-carnitinyl-CoA (MNXM728470) + crotonobetaine (MNXM730039)
Mass and charge balanced.
Compounds:
- (R)-carnitine (MNXM1105737; chebi:16347), C7H15NO3, charge 0, SMILES C[N+](C)(C)C[C@H](O)CC(=O)[O-]
- crotonobetainyl-CoA (MNXM732837; chebi:60933), C28H44N8O17P3S, charge -3, SMILES CC(C)(COP(=O)([O-])OP(=O)([O-])OC[C@H]1O[C@@H](N2C=NC3=C2N=CN=C3N)[C@H](O)[C@@H]1OP(=O)([O-])[O-])[C@@H](O)C(=O)NCCC(=O)NCCSC(=O)/C=C/C[N+](C)(C)C
- (R)-carnitinyl-CoA (MNXM728470; chebi:60932), C28H46N8O18P3S, charge -3, SMILES CC(C)(COP(=O)([O-])OP(=O)([O-])OC[C@H]1O[C@@H](N2C=NC3=C2N=CN=C3N)[C@H](O)[C@@H]1OP(=O)([O-])[O-])[C@@H](O)C(=O)NCCC(=O)NCCSC(=O)C[C@@H](O)C[N+](C)(C)C
- crotonobetaine (MNXM730039; chebi:17237), C7H13NO2, charge 0, SMILES C[N+](C)(C)C/C=C/C(=O)[O-]
EC numbers: 2.8.3.21 (L-carnitine CoA-transferase)

The same reaction in each source database:
- KEGG R10643 ((E)-4-(trimethylammonio)but-2-enoyl-CoA:L-carnitine CoA-transferase): (E)-4-(Trimethylammonio)but-2-enoyl-CoA + L-Carnitine <=> (E)-4-(Trimethylammonio)but-2-enoate + L-Carnitinyl-CoA
- MetaCyc RXN-14936: crotonobetainyl-CoA + L-carnitine <=> crotonobetaine + (R)-carnitinyl-CoA
- Rhea 28526: crotonobetainyl-CoA + (R)-carnitine = crotonobetaine + (R)-carnitinyl-CoA
- ModelSEED rxn40390 ((E)-4-(trimethylammonio)but-2-enoyl-CoA:L-carnitine CoA-transferase): Carnitine + crotonobetainyl-CoA = 4-(Trimethylammonio)but-2-enoate + Carnitinyl-CoA
